Organism: Homo sapiens

Steps, following the curated links (steps without a link are placed after those that make their inputs):

1. LprG binds to LAM,LM
Reaction: LM,LAM + LprG => LM,LAM:lprG
Compartment: cytosol
Lipoarabinomannan carrier protein (LprG) binds lipomannan (LM) and transports it to the outer cell wall (Shukla et al. 2014). LprG also binds and transports lipoarabinomannan (LAM), but in this case it specifically provides pockets for lipoglycan acyl chains and LAM polysaccharides (Shukla et al. 2014).
Where:
  LM,LAM = any of LM, LAM
  LM = Lipomannan
  LAM = lipoarabinomannan
  LM,LAM:lprG = complex of LM,LAM, LprG
References, PMID: 25356793
Leads to: step 2

2. Rv1410c transports LprG:LM,LAM from cytosol to the cell wall
Reaction: LM,LAM:lprG [cytosol] => LM,LAM:lprG [peptidoglycan-based cell wall]
Enzyme or catalyst: Rv1410c [cytosol], glycolipid transfer activity
Lipoarabinomannan carrier protein (LprG) acts as a carrier of both lipoarabinomannan (LAM) and lipomannan (LM) through the Mtb plasma membrane, most likely transported by probable triacylglyceride transporter (Rv1410c) (Shukla et al. 2014, Martinot et al. 2016).
References, PMID: 25356793, 26751071
Leads to: step 3

3. LprG dissociates from LAM,LM
Reaction: LM,LAM:lprG => LM,LAM + LprG
Compartment: peptidoglycan-based cell wall
Lipoarabinomannan carrier protein (LprG) dissociates from lipoarabinomannan (LAM) and lipomannan (LM) in the DIM/DIP cell wall layer after the transport from the Mtb cytosol (Shukla et al. 2014, Martinot et al. 2016).
References, PMID: 25356793, 26751071
Leads to: step 4

4. LAM translocates from the cell wall to the plasma membrane
Reaction: LAM [peptidoglycan-based cell wall] => LAM [plasma membrane]
Lipoarabinomannan (LAM) is shedded from Mtb's outer cell wall into the phagocyte's plasma membrane (Welin et al. 2008).
References, PMID: 18426888

5. SecA2 transports SapM from cytoplasm to cytosol
Reaction: SapM [cytoplasm] => SapM [cytosol]
Enzyme or catalyst: SecA2 [plasma membrane], transmembrane protein transporter activity
Mtb protein translocase subunit (SecA2) transports phosphatidylinositol-3-phosphatase (SapM) from Mtb's cytosol (called cytoplasm here) to the host's cytosol (Zulauf et al. 2018).
References, PMID: 29709019
Leads to: step 6
Leads on, in another pathway, to: SapM binds RAB7A

6. SapM dephosphorylates PI3P
Reaction: PI3P + H2O => PI + Pi
Compartment: cytosol
Enzyme or catalyst: SapM, phosphatase activity (EC 3.1.3)
Phosphatidylinositol-3-phosphatase (SapM) catalyzes the dephoshorylation of phosphatidylinositol 3-phosphate (PI3P) to phosphatidylinositol (PI) (Vergne et al. 2005).
Where:
  PI3P = phosphatidylinositol 3-phosphate
  PI = 1-phosphatidyl-1D-myo-inositol(1-)
References, PMID: 15753315

7. PtpA binds Ubiquitin
Reaction: PtpA + ubiquitin => PtpA:Ub
Compartment: cytosol
Protein-tyrosine phosphatase (PtpA) binds human ubiquitin (Ub), which is necessary for its phosphatase activity (Wang et al. 2015).
Where:
  ubiquitin = any of RPS27A(1-76), UBA52(1-76), UBB(1-76), UBB(77-152), UBB(153-228), UBC(1-76), UBC(77-152), UBC(153-228), UBC(229-304), UBC(305-380), UBC(381-456), UBC(457-532), UBC(533-608), UBC(609-684)
  PtpA:Ub = complex of PtpA, ubiquitin
References, PMID: 25642820
Leads to: step 8

8. PtpA:Ub dephosphorylates p-Y133-VPS33B
Reaction: p-Y133-VPS33B + H2O => Pi + VPS33B
Compartment: cytosol
Enzyme or catalyst: PtpA:Ub, protein tyrosine phosphatase activity (EC 3.1.3.48)
The Mtb enzyme protein-tyrosine phosphatase (PtpA) catalyzes the dephosphorylation of human vacuolar protein sorting-associated protein 33B (VPS33B) (Bach et al. 2008).
Where:
  p-Y133-VPS33B: with O4'-phospho-L-tyrosine at 133
References, PMID: 18474358

9. NdkA dephosphorylates RAB5A:GTP,RAB7A:GTP
Reaction: RAB5A:GTP,RAB7A:GTP + H2O => Pi + RAB5A,RAB7A:GDP
Compartment: cytosol
Enzyme or catalyst: NdkA, phosphoprotein phosphatase activity (EC 3.1.3.55)
Ras-related protein with guanosine 5'-triphosphates bound to GTP (RAB5A:GTP,RAB7A:GTP) get deactivated through dephosphorylation of GTP via the GTPase-activating protein (GAP)-like activity of the Mtb nucleoside diphosphate kinase (ndkA) (Chopra et al. 2004, Sun et al. 2010).
Where:
  RAB5A:GTP,RAB7A:GTP = complex of GTP, RAB5A,RAB7A, Mg2+
  RAB5A,RAB7A = any of RAB5A, RAB7A(2-207)
  RAB5A,RAB7A:GDP = complex of RAB5A,RAB7A, GDP
References, PMID: 20098737, 15280044

10. LpdC binds to CORO1A
Reaction: CORO1A + LpdC => LpdC:CORO1A
Compartment: cytosol
Mtb dihydrolipoyl dehydrogenase (LpdC) gets secreted and binds to human coronin-1A (CORO1A) (Deghmane et al. 2007).
Where:
  LpdC:CORO1A = complex of CORO1A, LpdC
References, PMID: 17652161

11. EsxG:EsxH binds HGS
Reaction: HGS + EsxH:EsxG => HGS:esxG:esxH
Compartment: phagocytic vesicle lumen
The complex of ESAT-6-like proteins EsxG:EsxH respond to sterile membrane damage, recognizing either the damaged membrane itself or recruited proteins (Mittal et al. 2016). The EsxG:EsxH complex disrupts membrane repair and host trafficking by binding to hepatocyte growth factor-regulated tyrosine kinase substrate (HGS/Hrs) a component of human ESCRT (Mehra et al. 2013).
Where:
  EsxH:EsxG = complex of EsxH, EsxG
  HGS:esxG:esxH = complex of HGS, EsxH:EsxG
References, PMID: 30482832, 24204276
Follows, from another pathway: EsxG:EsxH gets secreted

Participating genes (9): CORO1A, HGS, RAB5A, RAB7A, RPS27A, UBA52, UBB, UBC, VPS33B
Mycobacterium tuberculosis H37Rv genes: Rv1410c, esxG, esxH, lpdC, lprG, ndkA, ptpA, sapM, secA2

These steps make up the pathway: Prevention of phagosomal-lysosomal fusion
Reactome R-HSA-9636383; GO: symbiont-mediated suppression of host innate immune response (GO:0052170)

Part of: Suppression of phagosomal maturation

Lipoarabinomannan (LAM) is transported to Mtb's outer cell wall. When Mtb is interned by the phagocyte, LAM is shedded into the phagocyte's membrane, gets incorporated into lipid rafts of the phagosomal membrane, where it acts to prevent phagosomal-lysosomal fusion (Welin et al. 2008, Gaur et al. 2014). Other processes that get inhibited include the cytoskeletal protein coronin-1A and the fusion mediator vacuolar protein sorting-associated protein 33B (VPS33B) (Deghmane et al. 2007, Bach et al. 2008). Also the Ras-related protein (Rab5) effector phosphatidylinositol 3-phosphate (PI3P) gets enzymatically depleted (Vergne et al. 2005).
References, PMID: 25232742, 18426888, 17652161, 18474358, 15753315